MNXR151820: Acyl-CoA:1-alkyl-sn-glycero-3-phosphocholine O-acyltransferase

Reaction: 1-Radyl-2-acyl-sn-glycero-3-phosphocholine + CoA = 1-Alkyl-sn-glycero-3-phosphocholine + Acyl-CoA
Not balanced or not checked.
Compounds:
- 1-Radyl-2-acyl-sn-glycero-3-phosphocholine (MNXM1105955; seedM:cpd12678), C9H18NO7P*2, charge 0, SMILES [*]OC[C@H](COP(=O)([O-])OCC[N+](C)(C)C)OC([*])=O
- CoA (MNXM727276; chebi:57287), C21H32N7O16P3S, charge -4, SMILES CC(C)(COP(=O)([O-])OP(=O)([O-])OC[C@H]1O[C@@H](N2C=NC3=C2N=CN=C3N)[C@H](O)[C@@H]1OP(=O)([O-])[O-])[C@@H](O)C(=O)NCCC(=O)NCCS
- 1-Alkyl-sn-glycero-3-phosphocholine (MNXM727579; seedM:cpd02649), C8H19NO6P*, charge 0, SMILES [*]OC[C@@H](O)COP(=O)([O-])OCC[N+](C)(C)C
- Acyl-CoA (MNXM729261; seedM:cpd11611), C22H31N7O17P3S*, charge -4, SMILES [*]C(=O)SCCNC(=O)CCNC(=O)[C@H](O)C(C)(C)COP(=O)([O-])OP(=O)([O-])OC[C@H]1O[C@@H](N2C=NC3=C(N)N=CN=C32)[C@H](O)[C@@H]1OP(=O)([O-])[O-]
EC numbers: 2.3.1.23 (1-acylglycerophosphocholine O-acyltransferase); 2.3.1.63 (1-alkylglycerophosphocholine O-acyltransferase)

The same reaction in each source database:
- ModelSEED rxn06379 (Acyl-CoA:1-alkyl-sn-glycero-3-phosphocholine O-acyltransferase; R03438): 1-Alkyl-sn-glycero-3-phosphocholine + Acyl-CoA = CoA + 1-Radyl-2-acyl-sn-glycero-3-phosphocholine
